Pcmt1 (MGI:MGI:97502)
GO-CAM causal activity model. Organism: Mus musculus.

Annotated activities:
- Pcmt1 acts causally upstream of or within protein repair [direct assay: PMID 12023972]
- Pcmt1 has protein-L-isoaspartate (D-aspartate) O-methyltransferase activity [direct assay: PMID 12023972]